# PreQ1 regulon

Organism: Paenibacillus sp. JDR-2
Source: RegPrecise 3
Regulator type: RNA regulatory element
Size: 4 genes in 1 operons
Method: comparative genomics reconstruction; positions are relative to the first gene's start codon

Regulated operons:
- queC-queD-queE-queF. Element: TTCAGGAGAGGTTCG... at -137 (score 50.1). Genes: queC (Pjdr2_4316): Queuosine Biosynthesis QueC ATPase; queD (Pjdr2_4315): Queuosine biosynthesis QueD, PTPS-I; queE (Pjdr2_4314): Queuosine Biosynthesis QueE Radical SAM; queF (Pjdr2_4313): NADPH dependent preQ0 reductase.

Biological process: Queuosine biosynthesis
Effector: Pre-queuosine1
Regulator family: RF00522
Regulog: PreQ1 - Bacillales
